Module: Coenzyme M biosynthesis
KEGG module M00358
Class: Pathway modules > Energy metabolism > Methane metabolism

Reaction steps:
1. Phosphoenolpyruvate => (2R)-O-Phospho-3-sulfolactate. (2R)-O-Phospho-3-sulfolactate <=> Sulfite + Phosphoenolpyruvate (R07476, EC 4.4.1.19); catalysed by phosphosulfolactate synthase (comA, K08097).
2. (2R)-O-Phospho-3-sulfolactate => (2R)-3-Sulfolactate. (2R)-O-Phospho-3-sulfolactate + H2O <=> (2R)-3-Sulfolactate + Orthophosphate (R05789, EC 3.1.3.71); catalysed by 2-phosphosulfolactate phosphatase (comB, K05979).
3. (2R)-3-Sulfolactate => 3-Sulfopyruvate. (2R)-3-Sulfolactate + NAD+ <=> 3-Sulfopyruvate + NADH + H+ (R07136, EC 1.1.1.337, 1.1.1.37); catalysed by L-2-hydroxycarboxylate dehydrogenase (NAD+) (comC, K05884).
4. 3-Sulfopyruvate => Sulfoacetaldehyde. 3-Sulfopyruvate <=> Sulfoacetaldehyde + CO2 (R05774, EC 4.1.1.79); catalysed by sulfopyruvate decarboxylase subunit alpha (comD, K06034), sulfopyruvate decarboxylase subunit beta (comE, K13039).
5. Sulfoacetaldehyde => Coenzyme M. [Protein]-S-sulfanyl-L-cysteine + Sulfoacetaldehyde + 4 Reduced ferredoxin + 4 H+ <=> [Protein]-L-cysteine + Coenzyme M + 4 Oxidized ferredoxin (R09153, EC 2.8.1.17).

Required orthologs, block by block:
1. phosphosulfolactate synthase (comA, K08097)
2. 2-phosphosulfolactate phosphatase (comB, K05979)
3. L-2-hydroxycarboxylate dehydrogenase (NAD+) (comC, K05884)
4. complex of sulfopyruvate decarboxylase subunit beta (comE, K13039) + sulfopyruvate decarboxylase subunit alpha (comD, K06034)

Logical definition:
K08097 K05979 K05884 K13039+K06034

Organisms with the complete set:
- 59 genomes: Archaea 57, Other 2
- Including Methanocaldococcus fervens, Methanocaldococcus vulcanius, Methanocaldococcus sp. FS406-22, Methanocaldococcus infernus, Methanocaldococcus bathoardescens, Methanocaldococcus lauensis SG7

Pathways:
- Methane metabolism (map00680)
- Metabolic pathways (map01100)
- Microbial metabolism in diverse environments (map01120)
- Biosynthesis of cofactors (map01240)

References:
- Graham DE et al. Identification of coenzyme M biosynthetic phosphosulfolactate synthase: a new family of sulfonate-biosynthesizing enzymes. J Biol Chem 277:13421-9 (2002) doi:10.1074/jbc.M201011200
